A compound

Properties
* Formula: C26H42O4
* Exact mass: 418.3083
* Mol weight: 418.61

Name of this compound: Diisononyl phthalate
KEGG compound C15221

Cross-references
* CAS: 28553-12-0
* PubChem: 17396218
* ChEBI: 35459
* J-GLOBAL: J263.526G
